PECAM1 (platelet/endothelial cell adhesion molecule)
Signalling relations curated in SPIKE. Organism: Homo sapiens.

Upstream: FOXM1 regulates (effect not stated) PECAM1 by transcription regulation [Kim 2005, PMID 15817462]
Interacts with: FYN (IP) [PMID 16713569]; PRPF40A (IP) [PMID 15231748, 16713569]; XRCC6 (IP) [PMID 16169070]